Organism: Homo sapiens

Steps in order:

Step 1. Stalling of DNA replication fork and RPA binding
Reaction: Persistent single-stranded DNA + RPA heterotrimer => RPA-ssDNA complex
Compartment: nucleoplasm
When a DNA replication fork encounters DNA lesions (e.g., cyclobutane pyrimidine dimers or alkylated bases) stalling of the replicative DNA polymerase may occur. This can lead to dissociation or 'uncoupling' of the DNA polymerase from the DNA helicase and generation of long regions of persistent ssDNA. Uncoupling can also occur in response to other genotoxic stresses such as reduced dNTP pools caused by hydroxyurea treatment which inhibits cellular ribonucleotide diphosphate reductase. The exposed ssDNA is bound by the single-stranded DNA binding protein RPA. The persistent nature of this RPA-ssDNA complex (as opposed to a more-transient complex found at an active replication fork) allows it to serve as a signal for replication stress that can be recognized by the ATR-ATRIP and Rad17-Rfc2-5 complexes.
RPA associates with ssDNA in distinct complexes that can be distinguished by the length of ssDNA occluded by each RPA molecule. These complexes reflect the progressive association of distinct DNA-binding domains present in the RPA heterotrimeric structure. Binding is coupled to significant conformational changes within RPA that are observable at the microscopic level. Presumably, the different conformations of free and ssDNA-bound RPA allow the protein to selectively interact with factors such as ATR-ATRIP when bound to DNA.
Where:
  RPA heterotrimer = complex of RPA2, RPA1, RPA3
  RPA-ssDNA complex = complex of Persistent single-stranded DNA, RPA heterotrimer
References, PMID: 10051570, 16387650, 9242902, 10473346, 8196638, 15833913, 12791985, 10373362, 12142537
Leads to: step 4, step 2

Step 2. Recruitment of Rad17-RFC complex to DNA
Reaction: RAD17:RFC + RPA-ssDNA complex => Rad17-RFC complex bound to DNA
Compartment: nucleoplasm
The Rad17-RFC complex is involved in an early stage of the genotoxic stress response. The major function of the protein complex is to load the Rad9-Hus1-Rad1 (9-1-1) complex onto DNA at sites of damage and/or stalled replication forks. This reaction is conceptually similar to the loading of the PCNA sliding clamp onto DNA by RFC. The association of the Rad17-RFC complex with ssDNA or gapped or primed DNA is significantly stimulated by RPA, but not by the heterologous E. coli SSB. Loading of the human 9-1-1 complex onto such DNA templates is also strongly stimulated by cognate RPA, but not yeast RPA. Although Rad17 and Rad9 are substrates of the ATR kinase activity, loading of the Rad17 and 9-1-1 complexes onto DNA occurs independent of ATR.
The Rad17-RFC complex is a heteropentamer structurally similar to RFC. The complex contains the four smaller RFC subunits (Rfc2 [p37], Rfc3 [p36], Rfc4 [p40], and Rfc5 [p38]) and the 75 kDa Rad17 subunit in place of the Rfc1 [p140] subunit. The Rad17 complex contains a weak ATPase that is slightly stimulated by primed DNA. Along with binding the 9-1-1 complex and RPA, the Rad17-RFC complex interacts with human MCM7 protein. Each of these interactions is critical for Chk1 activation.
The Rad17 subunit is conserved evolutionarily with the protein showing 49% identity at the amino acid level with the S. pombe rad17 protein. Targeted deletion of the N-terminal region of mouse Rad17 leads to embryonic lethality, strongly suggesting that human Rad17 is also essential for long-term viability.
Rad17-RFC complex associates with DNA substrates containing ssDNA regions including gapped or primed DNA in an ATP-independent reaction. Loading of the Rad9-Hus1-Rad1 (9-1-1) complex occurs preferentially on DNA substrates containing a 5' recessed end. This contrasts with the loading of PCNA by RFC which preferentially occurs on DNA with 3' recessed ends.
Where:
  RAD17:RFC = complex of RFC3, RFC5, RFC2, RFC4, RAD17
  Rad17-RFC complex bound to DNA = complex of RAD17:RFC, RPA-ssDNA complex
References, PMID: 12578958, 15279787, 14624239, 14605214
Leads to: step 3

Step 3. Recruitment of the 9-1-1 complex to DNA
Reaction: 9-1-1 complex + Rad17-RFC complex bound to DNA => Rad9-Hus1-Rad1 bound to DNA
Compartment: nucleoplasm
Enzyme or catalyst: Rad17-RFC complex bound to DNA, DNA clamp loader activity
The 9-1-1 complex is a heterotrimeric ring-shaped structure that is loaded onto DNA by the Rad17-RFC complex. In vitro studies indicate that loading is preferred onto DNA substrates containing ssDNA gaps that presumably resemble structures found upon replication fork stalling and DNA polymerase/helicase uncoupling. The Rad17-RFC and 9-1-1 complexes are structurally similar to the RFC (replication factor C) clamp loader and PCNA sliding clamp, respectively, and similar mechanisms are thought to be used during loading of the 9-1-1 complex and PCNA. Upon loading, the 9-1-1 complex can recruit Chk1 onto sites of replication fork uncoupling or DNA damage.
The purified Rad17 and Rad9-Hus1-Rad1 (9-1-1) complexes can form a stable co-complex in the presence of ATP, using Rad17-Rad9 interactions. From computer modeling studies, the Rad17 subunit of the complex is also proposed to interact with the C-terminus of Rad1, p36 with the C-terminus of Hus1, and p38 with the C-terminus of Rad9. A major known function of the 9-1-1 complex is to recruit Chk1 to stalled replication forks for activation by ATR. However, the presence of the 9-1-1 complex also alters the ability of Rad17 to become phosphorylated, perhaps suggesting that 9-1-1 may regulate the recruiment of additional ATR substrates. The 9-1-1 complex has also been found to interact with base excision repair factors human DNA polymerase beta, flap endonuclease FEN1, and the S. pombe MutY homolog (SpMYH), indicating that 9-1-1 also plays a direct role in DNA repair.
Where:
  9-1-1 complex = complex of RAD9, HUS1, RAD1
  RAD9 = any of RAD9A, RAD9B
  Rad9-Hus1-Rad1 bound to DNA = complex of 9-1-1 complex, Rad17-RFC complex bound to DNA
References, PMID: 10777662, 14500360, 12578958, 12237462, 15210332, 14624239, 14605214, 8943031
Leads to: step 7

Step 4. Binding of ATR-ATRIP to the RPA-ssDNA complex
Reaction: ATR:ATRIP + RPA-ssDNA complex => ATR:ATRIP:RPA:ssDNA signaling complex
Compartment: nucleoplasm
ATR kinase activity is stimulated upon binding of the ATR-ATRIP complex to an RPA-ssDNA complex. ATR can subsequently phosphorylate and activate the checkpoint kinase Chk1, allowing further amplification of the checkpoint signal. The ATR and Chk1 kinases then modify a variety of factors that can lead to stabilization of stalled DNA replication forks, inhibition of origin firing, inhibition of cell cycle progression, mobilization of DNA repair factors, and induction of apoptosis. This checkpoint signaling mechanism is highly conserved in eukaryotes, and homologues of ATR and ATRIP are found in such organisms as S. cerevisiae (Mec1 and Ddc2, respectively), S. pombe (rad3 and rad26, respectively), and X. laevis (Xatr and Xatrip, respectively).
The ATR (ATM- and rad3-related) kinase is an essential checkpoint factor in human cells. In response to replication stress (i.e., stresses that cause replication fork stalling) or ultraviolet radiation, ATR becomes active and phosphorylates numerous factors involved in the checkpoint response including the checkpoint kinase Chk1. ATR is invariably associated with ATRIP (ATR-interacting protein) in human cells. Depletion of ATRIP by siRNA causes a loss of ATR protein without affecting ATR mRNA levels indicating that complex formation stabilizes the ATR protein. ATRIP is also a substrate for the ATR kinase, but modification of ATRIP does not significantly regulate the recruitment of ATR-ATRIP to sites of damage, the activation of Chk1, or the modification of p53.
While the ATR-ATRIP complex binds only poorly to RPA complexed with ssDNA lengths of 30 or 50 nt, binding is significantly enhanced in the presence of a 75 nt ssDNA molecule. Complex formation is primarily mediated by physical interaction between ATRIP and RPA. Multiple elements within the ATRIP molecule can bind to the RPA-ssDNA complex, including residues 1-107 (highest affinity), 218-390, and 390-791 (lowest affinity). Although the full-length ATRIP is unable to bind ssDNA, an internal region (108-390) can weakly bind ssDNA when present in rabbit reticulocyte lysates. ATR can bind to the ssDNA directly independent of RPA, but this binding is inhibited by ATRIP. Upon binding, the ATR kinase becomes activated and can directly phosphorylate substrates such as Rad17.
Where:
  ATR:ATRIP = complex of ATRIP, ATR
  ATR:ATRIP:RPA:ssDNA signaling complex = complex of ATR:ATRIP, RPA-ssDNA complex
References, PMID: 15451423, 16327781, 12015327, 8019001, 16407120, 10950868, 12791985, 10559981, 15371427, 15743907
Leads to: step 6

Step 5. Loading of claspin onto DNA during replication origin firing
Reaction: CDK:DDK:MCM10:active pre-replicative complex:CDC45 + CLSPN => claspin bound to DNA replication fork
Compartment: nucleoplasm
Claspin is loaded onto DNA replication origins during replication initiation. Studies in Xenopus egg extracts indicate claspin loading requires the presence of Cdc45, a factor that promotes the initial unwinding of the origin DNA in the presence of Cdk2. This step is followed by RPA binding which is a prerequisite for recruitment of PCNA and DNA polymerases alpha and delta. As RPA is not required for claspin binding, it is postulated that claspin binds at the time of initial origin unwinding but prior to the initiation of DNA synthesis. Claspin would then continue to associate with replication fork machinery where it can serve as a checkpoint sensor protein. Even though associated with the replication fork, claspin is not an essential DNA replication factor.
Studies of Xenopus claspin indicate that it can physically associate with cognate Cdc45, DNA polymerase epsilon, RPA, RFC, and Rad17-RFC on chromatin. Studies of purified human claspin indicate that it binds with high affinity to branched (or forked) DNA structures that resemble stalled replication forks. Electron microscopy of these complexes indicates that claspin binds as a ring-like structure near the branch. The protein is hypothesized to encircle the DNA at these sites.
Where:
  CDK:DDK:MCM10:active pre-replicative complex:CDC45 = complex of Cdc45, CDK:DDK:MCM10:active pre-replicative complex
  CDK:DDK:MCM10:active pre-replicative complex = complex of DDK, CDK, MCM10:active pre-replicative complex
  DDK = complex of Dbf4, Cdc7
  CDK = complex of Cdk2, cyclin
  MCM10:active pre-replicative complex = complex of Mcm10, active pre-replicative complex
  active pre-replicative complex = complex of MCM2-7, CDC6:ORC:origin complex
  MCM2-7 = complex of MCM3:MCM5, MCM2:MCM4:MCM6:MCM7
  MCM3:MCM5 = complex of Mcm3, Mcm5
  MCM2:MCM4:MCM6:MCM7 = complex of MCM4:MCM6:MCM7, Mcm2
  MCM4:MCM6:MCM7 = complex of Mcm6, Mcm4, Mcm7
  CDC6:ORC:origin complex = complex of ORC:origin of replication, CDC6
  ORC:origin of replication = complex of Orc3, Orc4, p-T195-ORC6, Orc1, Orc2 associated with MCM8, origin of replication, Orc5
  p-T195-ORC6: with O-phospho-L-threonine at 195
  Orc2 associated with MCM8 = complex of MCM8, Orc2
  claspin bound to DNA replication fork = complex of CDK:DDK:MCM10:active pre-replicative complex:CDC45, CLSPN
References, PMID: 15226314, 15279790, 12620222, 11090622, 16148040, 12545175
Leads to: step 6

Step 6. Activation of claspin
Reaction: claspin bound to DNA replication fork + 2 ATP => 2 ADP + Activated claspin bound to DNA replication fork
Compartment: nucleoplasm
Enzyme or catalyst: ATR:ATRIP, protein serine/threonine kinase activity (active unit: ATR) (EC 2.7.11.-)
Claspin is a replication fork-associated protein important for Chk1 activation. Claspin loads onto the fork during replication origin firing and travels with the fork during DNA synthesis. Upon fork uncoupling and ATR-ATRIP binding to persistent ssDNA, the activated ATR kinase phosphorylates claspin at two primary sites. Modification increases the affinity of claspin for Chk1. Studies of human or Xenopus claspin indicate that phosphorylation of both sites is essential for significant claspin-Chk1 association. Following claspin modification by ATR, Chk1 can be transiently recruited to the stalled replication fork for subsequent phosphorylation and activation by ATR. Activation of Chk1 allows modification of additional downstream targets, thus amplifying the checkpoint signal. While much of the mechanistic information concerning claspin action has been obtained using Xenopus laevis egg extracts and Xenopus claspin, factors with similar activity have been found in various eukaryotic species including S. cerevisiae (MRC1), S. pombe (mrc1), and humans.
Activated ATR phosphorylates human claspin on two sites, threonine 916 and serine 945.
Where:
  Activated claspin bound to DNA replication fork = complex of CDK:DDK:MCM10:active pre-replicative complex:CDC45, p-T916,S945-CLSPN
  p-T916,S945-CLSPN: with O-phospho-L-serine at 945, O-phospho-L-threonine at 916
References, PMID: 15279790, 15707391, 12620222, 11090622, 12545175
Leads to: step 7

Step 7. Recruitment and activation of Chk1
Reaction: ATP + CHEK1 => ADP + p-S317,S345-CHEK1
Compartment: nucleoplasm
Enzyme or catalyst: ATR:ATRIP, protein serine/threonine kinase activity (active unit: ATR) (EC 2.7.11.-)
Chk1 is a checkpoint kinase activated during genotoxic stress. Like ATR, Chk1 is essential for viability in mammals. Targeted gene disruption in mice shows that loss of Chk1 causes peri-implantation embryonic lethality. Even though ATR-ATRIP not bound to ssDNA can phosphorylate Chk1, Chk1 activation is greatly enhanced when recruited to stalled replication forks by physical interaction with a modified form of claspin and the Rad9-Hus1-Rad1 sliding clamp. Activation of Chk1 occurs following phosphorylation of two sites (serine 317 and serine 345). Mutational analysis indicates that modification of both sites is essential for maximal kinase activity, while phosphorylation of only a single site causes only weak activation of Chk1. Following phosphorylation, Chk1 can diffuse away from the complex to further amplify the checkpoint signal. ATR appears to be the primary kinase activating Chk1 as conditions that activate ATR (ultraviolet irradiation or treatment with hydroxyurea) also activate Chk1. Stresses that activate ATM, e.g., ionizing irradiation, do not cause significant Chk1 activation. While the ATR and ATM pathways are distinct, there is interplay between the two. For example, double-strand DNA breaks can be processed in an ATM-dependent manner to generate structures that can cause ATR and hence Chk1 activation. The ATR and ATM pathways also have mechanistic similarities. Analogous to the Chk1 kinase existing downstream of ATR, the Chk2 checkpoint kinase is modified and activated by ATM. Although having distinct structures, Chk1 and Chk2 also have overlapping targets with some substrate sites phosphorylatable by both kinases (e.g., serine 20 of p53).
Where:
  p-S317,S345-CHEK1: with O-phospho-L-serine at 317, O-phospho-L-serine at 345
References, PMID: 10859164, 16431910, 12766152, 12781359, 15272308, 16360315, 11090622, 11390642, 15190204, 10859163, 15279789
Leads to: step 8, step 9
Leads on, in another pathway, to: CHEK1 phosphorylates NEK11; Phosphorylation of Wee1 kinase by Chk1; CHEK1 phosphorylates TP53; CHEK1 phosphorylates CHEK2-phosphorylated CDC25A

Step 8. Phosphorylation of CDC25A by CHEK1
Reaction: 5 ATP + Cdc25A => p-5S-CDC25A + 5 ADP
Compartment: nucleoplasm
Enzyme or catalyst: p-S317,S345-CHEK1, protein serine/threonine kinase activity (EC 2.7.11.-)
DNA damage caused by ultraviolet light (UV), ionizing radiation (IR), or DNA damaging agents results in the phosphorylation of CDC25A (Zhao et al. 2002, Busino et al. 2003) on multiple serine residues, which inhibits CDC25A (Zhao et al. 2002) by promoting its binding to the E3 ubiquitin ligase complex SCF-BTrCP (Busino et al. 2003) and subsequent ubiquitination and proteasome-mediated degradation (Mailand et al. 2000, Busino et al. 2003, Xiao et al. 2003) in a TP53-independent manner (Mailand et al. 2000, Xiao et al. 2003).
A recombinant human CHEK1 (Chk1) forms a complex with and phosphorylates a recombinant human CDC25A (Sanchez et al. 1997). In vitro, CHEK1 phosphorylates CDC25A on serine and threonine residues but endogenous CDC25A is only phosphorylated on serine residues (Hassepass et al. 2003). Seven evolutionarily conserved serine residues in CDC25A (S76, S124, S156, S178, S185, S293, S505) correspond to the consensus CHEK1/CHEK2 phosphorylation motif Arg-X-X-Ser (Hassepass et al. 2003). CHEK1-mediated phosphorylation of CDC25A leads to a 3-fold decrease in in vitro kinase activity of CDC25A (Hassepass et al. 2003). Destruction of CDC25A in response to UV exposure is dependent on CHEK1 activity as it can be inhibited by CHEK1 inhibitors caffeine and UCN-01 (Mailand et al. 2000). CHEK1 phosphorylated residues of CDC25A include S76 (Goloudina et al. 2003, Hassepass et al. 2003, Jin et al. 2008), S124 (Zhao et al. 2002, Sorensen et al. 2003, Goloudina et al. 2003, Hassepass et al. 2003), S178 (Sorensen et al. 2003, Hassepass et al. 2003), S279 (Sorensen et al. 2003), and S293 (Sorensen et al. 2003). CHEK1-phosphorylated sites in CDC25A partially overlap with CHEK2-phosphorylated sites (Sorensen et al. 2003, Jin et al. 2008). Phosphorylation of S124, S178, S279 and S293 promotes both basal and IR-induced proteolysis of CDC25A, with quadruple serine to alanine substitution mutants exhibiting a significantly increased stability. S124 has been reported as the only site that affects CDC25A half-life when mutated to alanine alone (Sorensen et al. 2003), but also as the site whose substitution to alanine attenuates CDC25A degradation in response to IR but not UV (Goloudina et al. 2003), as well as the site whose alanine substitution has no effect on CDC25A stability upon UV treatment (Hassepass et al. 2003). The S76A substitution was reported to impair CDC25A degradation in response to both UV- (Goloudina et al. 2003, Hassepass et al. 2003) and IR-induced DNA damage (Goloudina et al. 2003). CDC25A S178A mutation did not prevent UV-induced CDC25A degradation (Hassepass et al. 2003). However, neither CDC25A S76A nor CDC25A S124A, nor the double mutant CDC25A S76A; S124A were able to prevent G1/S arrest after IR or UV, implying additional regulatory mechanisms (Goloudina et al. 2003). Ectopic expression of CDC25A S76A was initially reported to not prevent inhibition of CDK2 activity (Goloudina et al. 2003) and subsequently to prevent inhibition of CCNE:CDK2 activity (Hassepass et al. 2003).
CHEK1-mediated phosphorylation of CDC25A is required to induce the G1/S arrest and prevent radioresistant DNA synthesis upon IR treatment in HeLa cells and normal human diploid fibroblasts (Zhao et al. 2002, Sorensen et al. 2003). CHEK1 is necessary for UV- and IR-induced degradation of CDC25A, while CHEK2 depletion does not significantly contribute to stabilization of CDC25A in CHEK1-depleted human cells (Jin et al. 2008).
A recent study shows that, even in the absence of DNA damage, low cellular proliferation seen upon CHEK1 depletion is partially improved by co-depletion of CDC25A, suggesting that CHEK1 may also control normal cell cycle progression through induction of CDC25A degradation (Goto et al. 2019).
Where:
  p-5S-CDC25A: with O-phospho-L-serine at 76, O-phospho-L-serine at 124, O-phospho-L-serine at 178, O-phospho-L-serine at 279, O-phospho-L-serine at 293
References, PMID: 9278511, 12399544, 12759351, 10827953, 14603323, 12963847, 12676583, 30635443, 12676925, 18480045
Leads on, in another pathway, to: NEK11 phosphorylates CDC25A; Casein kinase I phosphorylates CDC25A

Step 9. Phosphorylation of Cdc25C at Ser 216 by Chk1
Reaction: ATP + Cdc25C => p-S216-CDC25C + ADP
Compartment: nucleoplasm
Enzyme or catalyst: p-S317,S345-CHEK1, protein serine/threonine kinase activity (EC 2.7.11.-)
A recombinant human CHEK1 forms a complex with and phosphorylates a recmbinant human CDC25C on serine residue S216 (Sanchez et al. 1997). Phosphorylation of CDC25C at S216 results in both the inhibition of CDC25C phosphatase activity and the creation of a 14-3-3 docking site (Peng et al. 1997). Ectopic overexpression of the human CDC25C S216A mutant reduces the ability of cells to arrest in G2 in response to DNA damage (Sanchez et al. 1997).
Where:
  p-S216-CDC25C: with O-phospho-L-serine at 216
References, PMID: 9278511, 9278512
Follows, from another pathway: TP53 and E2F4 inhibit CDC25C expression
Leads on, in another pathway, to: p-S216-CDC25C translocates to the cytosol

Genes (37): ATR, ATRIP, CDC25A, CDC25C, CDC45, CDC6, CDC7, CDK2, CHEK1, CLSPN, DBF4, HUS1, MCM10, MCM2, MCM3, MCM4, MCM5, MCM6, MCM7, MCM8, ORC1, ORC2, ORC3, ORC4, ORC5, ORC6, RAD1, RAD17, RAD9A, RAD9B, RFC2, RFC3, RFC4, RFC5, RPA1, RPA2, RPA3

These steps make up the pathway: Activation of ATR in response to replication stress
Reactome R-HSA-176187; GO: DNA replication (GO:0006260)

Part of: G2/M Checkpoints

Genotoxic stress caused by DNA damage or stalled replication forks can lead to genomic instability. To guard against such instability, genotoxically-stressed cells activate checkpoint factors that halt or slow cell cycle progression. Among the pathways affected are DNA replication by reduction of replication origin firing, and mitosis by inhibiting activation of cyclin-dependent kinases (Cdks). A key factor involved in the response to stalled replication forks is the ATM- and rad3-related (ATR) kinase, a member of the phosphoinositide-3-kinase-related kinase (PIKK) family. Rather than responding to particular lesions in DNA, ATR and its binding partner ATRIP (ATR-interacting protein) sense replication fork stalling indirectly by associating with persistent ssDNA bound by RPA. These structures would be formed, for example, by dissociation of the replicative helicase from the leading or lagging strand DNA polymerase when the polymerase encounters a DNA lesion that blocks DNA synthesis. Along with phosphorylating the downstream transducer kinase Chk1 and the tumor suppressor p53, activated ATR modifies numerous factors that regulate cell cycle progression or the repair of DNA damage. The persistent ssDNA also stimulates recruitment of the RFC-like Rad17-Rfc2-5 alternative clamp-loading complex, which subsequently loads the Rad9-Hus1-Rad1 complex onto the DNA. The latter '9-1-1' complex serves to facilitate Chk1 binding to the stalled replication fork, where Chk1 is phosphorylated by ATR and thereby activated. Upon activation, Chk1 can phosphorylate additional substrates including the Cdc25 family of phosphatases (Cdc25A, Cdc25B, and Cdc25C). These enzymes catalyze the removal of inhibitory phosphate residues from cyclin-dependent kinases (Cdks), allowing their activation. In particular, Cdc25A primarily functions at the G1/S transition to dephosphorylate Cdk2 at Thr 14 and Tyr 15, thus positively regulating the Cdk2-cyclin E complex for S-phase entry. Cdc25A also has mitotic functions. Phosphorylation of Cdc25A at Ser125 by Chk1 leads to Cdc25A ubiquitination and degradation, thus inhibiting DNA replication origin firing. In contrast, Cdc25B and Cdc25C regulate the onset of mitosis through dephosphorylation and activation of Cdk1-cyclin B complexes. In response to replication stress, Chk1 phosphorylates Cdc25B and Cdc25C leading to Cdc25B/C complex formation with 14-3-3 proteins. As these complexes are sequestered in the cytoplasm, they are unable to activate the nuclear Cdk1-cyclin B complex for mitotic entry.
These events are outlined in the figure. Persistent single-stranded DNA associated with RPA binds claspin (A) and ATR:ATRIP (B), leading to claspin phosphorylation (C). In parallel, the same single-stranded DNA:RPA complex binds RAD17:RFC (D), enabling the loading of RAD9:HUS1:RAD1 (9-1-1) complex onto the DNA (E). The resulting complex of proteins can then repeatedly bind (F) and phosphorylate (G) CHK1, activating multiple copies of CHK1.
References, PMID: 12781359, 16314342, 15530773, 12791985